One subsystem of OptFlux repository model iHZ565, a genome-scale metabolic model of Sinorhizobium meliloti 1021: 6 reactions and 6 genes.

- ATP + L-Cysteine + L-Glutamate → ADP + gamma-L-Glutamyl-L-cysteine + H+ + Phosphate in the cytosol. gamma-glutamylcysteine synthetase (EC 6.3.2.2), encoded by SMc00825.
- ATP + gamma-L-Glutamyl-L-cysteine + Glycine → ADP + Reduced glutathione + H+ + Phosphate in the cytosol. glutathione synthetase (EC 6.3.2.3), encoded by (SM_b21586) or (SMc00419).
- L-Alanine + Reduced glutathione → Cys-Gly + 5-L-Glutamyl-L-alanine in the cytosol. g-glutamyltransferase (EC 2.3.2.2), encoded by SM_b20585.
- Cys-Gly + H2O → L-Cysteine + Glycine in the cytosol. alanyl aminopeptidase (cys-gly) (EC 3.4.11.2), encoded by SMc02370.
- 2 Reduced glutathione + Hydrogen peroxide ⇌ Oxidized glutathione + 2 H2O in the cytosol. glutathione peridoxase (EC 1.8.1.7), encoded by SMc00154.
- Oxidized glutathione + H+ + Nicotinamide adenine dinucleotide phosphate - reduced → 2 Reduced glutathione + Nicotinamide adenine dinucleotide phosphate in the cytosol. glutathione oxidoreductase (EC 1.8.1.7), encoded by SMc00154.

Subsystem: Glutathione Metabolism